Pathway: tRNA modification
Organism: Escherichia coli O127:H6 (strain E2348/69 / EPEC)

Class: tRNA modification

Member: tRNA-cytidine(32) 2-sulfurtransferase, gene ttcA (E2348C_1536), UniProt B7URE9, EC 2.8.1.-
  cytidine(32) in tRNA + S-sulfanyl-L-cysteinyl-[cysteine desulfurase] + AH2 + ATP => 2-thiocytidine(32) in tRNA + L-cysteinyl-[cysteine desulfurase] + A + AMP + diphosphate + H(+) [RHEA:57048]
  Cofactors: Mg(2+), [4Fe-4S] cluster
  Location: Cytoplasm
  Evidence for the pathway: by sequence model
Member: Sulfur carrier protein TusA, gene tusA (E2348C_3711), UniProt B7UL22
  Location: Cytoplasm
  Function: Sulfur carrier protein involved in sulfur trafficking in the cell. Part of a sulfur-relay system required for 2-thiolation during synthesis of 2-thiouridine of the modified wobble base 5-methylaminomethyl-2-thiouridine (mnm(5)s(2)U) in tRNA. Interacts with IscS and stimulates its cysteine desulfurase activity. Accepts an activated sulfur from IscS, which is then transferred to TusD, and thus determines the direction of sulfur flow from IscS to 2-thiouridine formation. Also appears to be involved in sulfur transfer for the biosynthesis of molybdopterin.
  Evidence for the pathway: by sequence model
